ascorbate PTS system EIIC component
KEGG ortholog K03475
Symbol: ulaA, sgaT

Reactions catalysed
- Protein N(pi)-phospho-L-histidine + Ascorbate <=> Protein histidine + L-Ascorbate 6-phosphate (R07671)

Pathways
- Ascorbate and aldarate metabolism (map00053)
- Metabolic pathways (map01100)
- Microbial metabolism in diverse environments (map01120)
- Phosphotransferase system (PTS) (map02060)

Modules
- Ascorbate degradation, ascorbate => D-xylulose-5P (M00550)

Functional classification
- KEGG Orthology (KO) > Brite Hierarchies > Protein families: signaling and cellular processes > Transporters
- Transporters > Phosphotransferase system (PTS) > Enzyme II > Ascorbate-specific II component

Genes in model organisms
- Escherichia coli K-12 MG1655: ulaA

Cross-references
- COG: COG3037
- GO: 0008982 0090585
- TC: 4.A.7.1

References
- Zhang Z et al. The ascorbate transporter of Escherichia coli. J Bacteriol 185:2243-50 (2003) doi:10.1128/JB.185.7.2243-2250.2003
